A molecular map in Homo sapiens.

Interactions:
- EGF activates EGFR
- EGFR activates RTK
- EGFR => RAS
- EGFR activates PI3K
- EGFR inhibits FRS2
- EGFR inhibits FGFR3
- EGFR inhibits AMPK
- EGFR inhibits EGFR
- RTK activates PKC
- PKC activates RAF
- PKC activates NKX3_1
- PKC inhibits NF1
- PKC activates IKK
- PKC inhibits FGFR3
- PKC inhibits EGFR
- PKC activates AR
- RAF inhibits TSC1_2
- RAF activates MEK1_2
- RAF activates ERK
- RAF inhibits BAD
- TSC1_2 inhibits Rheb
- Rheb activates mTOR
- mTOR activates p70S6kab
- mTOR activates IKK
- mTOR activates HIF1
- mTOR inhibits GSK3
- p70S6kab activates eEF2K
- eEF2K inhibits eEF2
- eEF2 inhibits TERT
- TERT activates PI3K
- TERT inhibits p21
- PI3K activates PIP3
- PIP3 activates PDK1
- PIP3 activates NF_kB
- PIP3 activates AKT
- PDK1 activates p90RSK
- PDK1 activates p70S6kab
- PDK1 activates AKT
- p90RSK inhibits TSC1_2
- p90RSK inhibits GSK3
- p90RSK activates eEF2K
- p90RSK inhibits BAD
- GSK3 inhibits Snail
- GSK3 inhibits CyclinD
- GSK3 inhibits beta_catenin
- Snail activates TWIST1
- Snail activates NF_kB
- Snail inhibits E_cadherin
- TWIST1 activates CDH2
- CDH2 activates Invasion
- CDH2 activates EMT
- Invasion activates Migration
- Migration activates Metastasis
- EMT activates Migration
- NF_kB activates TERT
- NF_kB activates Snail
- NF_kB activates Slug
- NF_kB inhibits PTEN
- NF_kB activates MYC
- NF_kB activates GSH
- NF_kB inhibits E_cadherin
- NF_kB activates CyclinD
- NF_kB activates BCL2
- Slug activates RUNX2
- Slug inhibits E_cadherin
- RUNX2 activates Metastasis
- E_cadherin activates NF_kB
- E_cadherin inhibits EMT
- PTEN inhibits PIP3
- PTEN inhibits AR
- AR activates YWHAZ
- AR inhibits SMAD
- AR activates NKX3_1
- AR activates Migration
- AR inhibits FOXO
- AR activates JUN
- AR activates FOS
- AR activates ERG
- AR activates E2F1
- AR activates Differentiation
- AR activates cFLAR
- AR activates Bcl_XL
- SMAD inhibits TERT
- SMAD activates Snail
- SMAD activates p27_b2
- SMAD activates p27_b1
- SMAD activates p21
- SMAD inhibits MYC_MAX
- SMAD activates Invasion
- SMAD activates GADD45
- SMAD activates AR
- p27_b2 activates p27_b2
- p27_b2 activates p27_b1
- p27_b2 activates E2F1
- p27_b2 inhibits CyclinD
- p27_b2 activates Cdh1
- p27_b1 activates Rb_b2
- p27_b1 activates Rb_b1
- p27_b1 activates p27_b2
- p27_b1 activates p27_b1
- p27_b1 activates E2F1
- p27_b1 inhibits CyclinD
- p27_b1 activates Cdh1
- Rb_b2 inhibits Skp2
- Rb_b2 activates Rb_b1
- Rb_b2 inhibits E2F1
- Rb_b2 inhibits CyclinE
- Skp2 inhibits p27_b2
- Skp2 inhibits p27_b1
- Skp2 inhibits E2F1
- Skp2 inhibits Cdh1
- E2F1 activates p14ARF
- E2F1 activates MYC
- E2F1 activates EZH2
- E2F1 activates CyclinE
- E2F1 activates CyclinA
- E2F1 activates BRCA1
- p14ARF inhibits MDM2
- MDM2 inhibits Slug
- MDM2 inhibits Rb_b2
- MDM2 inhibits p53
- MDM2 inhibits AR
- p53 inhibits WNT
- p53 activates TSC1_2
- p53 inhibits TERT
- p53 inhibits Snail
- p53 inhibits Slug
- p53 activates PTEN
- p53 inhibits PIP3
- p53 activates p21
- p53 activates MDM2
- p53 inhibits IKK
- p53 inhibits HIF1
- p53 activates GADD45
- p53 activates APAF1
- p53 activates CytoC
- p53 inhibits CyclinB
- p53 inhibits BIRC5
- p53 inhibits beta_catenin
- p53 inhibits Bcl_XL
- p53 inhibits BCL2
- p53 activates BAX
- WNT activates PKC
- WNT activates GLI
- WNT activates Dsh
- GLI activates WNT
- GLI activates Snail
- GLI activates MYC
- GLI activates CyclinD
- GLI activates AR
- MYC activates MYC_MAX
- MYC_MAX activates VEGF
- MYC_MAX activates TERT
- MYC_MAX activates PDK1
- MYC_MAX inhibits p27_b2
- MYC_MAX inhibits p27_b1
- MYC_MAX inhibits p21
- MYC_MAX activates p14ARF
- MYC_MAX inhibits Miz_1
- MYC_MAX activates LDHA
- MYC_MAX activates HIF1
- MYC_MAX activates GSH
- MYC_MAX activates GLUT1
- MYC_MAX activates CyclinD
- VEGF activates Angiogenesis
- p21 activates GSH
- p21 inhibits CyclinE
- p21 inhibits CyclinD
- p21 inhibits CyclinB
- p21 inhibits CyclinA
- GSH inhibits ROS
- ROS inhibits VHL
- ROS activates PHDs
- ROS activates DNA_Damage
- VHL inhibits HIF1
- HIF1 activates VEGF
- HIF1 activates TSC1_2
- HIF1 activates TGFBR
- HIF1 activates TERT
- HIF1 activates PDK1
- HIF1 activates p53
- HIF1 activates p27_b2
- HIF1 activates p27_b1
- HIF1 activates p21
- HIF1 inhibits MYC
- HIF1 activates MXI1
- HIF1 activates LDHA
- HIF1 activates GLUT1
- HIF1 activates COX412
- HIF1 inhibits BAX
- HIF1 inhibits BAD
- HIF1 activates AMPK
- TGFBR activates TAK1
- TGFBR activates SMAD
- TGFBR activates RAS
- TGFBR activates PI3K
- TGFBR inhibits MYC_MAX
- TGFBR inhibits FRS2
- TGFBR inhibits FGFR3
- TGFBR inhibits EGFR
- TAK1 inhibits TCF
- TAK1 activates p38
- TAK1 activates JNK
- TAK1 activates IKK
- TCF activates Slug
- TCF activates MYC
- TCF activates CyclinD
- CyclinD inhibits Rb_b2
- CyclinD activates Proliferation
- CyclinD inhibits p27_b2
- Proliferation inhibits Quiescence
- p38 activates p53
- p38 inhibits p38
- p38 activates MYC
- p38 inhibits MEK1_2
- p38 inhibits JNK
- JNK inhibits MEK1_2
- JNK activates FOXO
- JNK activates JUN
- JNK inhibits cFLAR
- JNK activates BAX
- JNK activates AR
- FOXO inhibits RUNX2
- FOXO inhibits NCOR2
- FOXO inhibits HIF1
- FOXO inhibits CyclinD
- NCOR2 inhibits AR
- JUN activates MYC
- JUN inhibits MEK1_2
- JUN activates CyclinD
- cFLAR inhibits Caspase8
- Caspase8 activates APAF1
- Caspase8 activates CytoC
- Caspase8 activates Bak
- Caspase8 activates Apoptosis
- APAF1 activates Caspase9
- Caspase9 activates Apoptosis
- Apoptosis inhibits Quiescence
- CytoC activates Caspase9
- Bak activates APAF1
- Bak activates CytoC
- BAX activates APAF1
- BAX activates CytoC
- BAX inhibits BCL2
- BCL2 inhibits p53
- BCL2 inhibits APAF1
- BCL2 inhibits CytoC
- BCL2 inhibits BAX
- IKK activates NF_kB
- RAS activates RAF
- RAS activates p14ARF
- RAS activates MAP3K1_3
- MAP3K1_3 activates p38
- MAP3K1_3 activates MEK1_2
- MAP3K1_3 activates JNK
- FRS2 activates RAS
- FRS2 activates PI3K
- FRS2 inhibits FGFR3
- FRS2 inhibits EGFR
- FRS2 inhibits FRS2
- FGFR3 activates RTK
- FGFR3 activates RAS
- FGFR3 activates FRS2
- FGFR3 inhibits AMPK
- AMPK activates TSC1_2
- AMPK inhibits mTOR
- MXI1 inhibits MYC_MAX
- LDHA activates Lactic_acid
- Lactic_acid activates Glycolysis
- GLUT1 activates Glycolysis
- COX412 activates ROS
- BAD inhibits Bcl_XL
- BAD inhibits BCL2
- Bcl_XL inhibits APAF1
- Bcl_XL inhibits CytoC
- PHDs inhibits IKK
- PHDs inhibits HIF1
- DNA_Damage activates ATR
- DNA_Damage activates ATM
- ATR inhibits MDM2
- ATR activates DNA_Repair
- ATR inhibits DAXX
- ATR activates CHK1_2
- ATR activates BRCA2
- ATR activates BRCA1
- ATR activates AMPK
- DAXX inhibits Slug
- DAXX inhibits BCL2
- CHK1_2 activates p53
- BRCA2 activates DNA_Repair
- BRCA1 activates CHK1_2
- ATM activates p38
- ATM inhibits MDM2
- ATM activates JNK
- ATM activates DNA_Repair
- ATM inhibits DAXX
- ATM activates CHK1_2
- ATM activates BRCA2
- ATM activates BRCA1
- ATM activates AMPK
- CyclinE inhibits Rb_b2
- CyclinE inhibits Rb_b1
- CyclinE activates Proliferation
- CyclinE inhibits p27_b2
- CyclinE inhibits p27_b1
- Rb_b1 inhibits Skp2
- Rb_b1 activates Rb_b2
- Rb_b1 inhibits E2F1
- Rb_b1 inhibits CyclinE
- Rb_b1 inhibits CyclinA
- CyclinA activates UbcH10
- CyclinA inhibits Rb_b2
- CyclinA inhibits Rb_b1
- CyclinA activates Proliferation
- CyclinA inhibits p27_b2
- CyclinA inhibits p27_b1
- CyclinA inhibits E2F1
- CyclinA activates CyclinA
- CyclinA inhibits Cdh1
- UbcH10 activates UbcH10
- UbcH10 inhibits CyclinB
- UbcH10 inhibits CyclinA
- CyclinB activates UbcH10
- CyclinB inhibits Rb_b2
- CyclinB inhibits Rb_b1
- CyclinB activates Proliferation
- CyclinB inhibits p27_b2
- CyclinB inhibits p27_b1
- CyclinB inhibits E2F1
- CyclinB inhibits Cdh1
- CyclinB activates Cdc20
- Cdh1 inhibits UbcH10
- Cdh1 inhibits Skp2
- Cdh1 inhibits CyclinB
- Cdh1 inhibits CyclinA
- Cdc20 activates UbcH10
- Cdc20 inhibits E2F1
- Cdc20 inhibits CyclinB
- Cdc20 inhibits CyclinA
- Miz_1 inhibits TERT
- Miz_1 activates p27_b2
- Miz_1 activates p27_b1
- Miz_1 activates p21
- Miz_1 activates p15
- p15 inhibits CyclinD
- Dsh inhibits GSK3
- GADD45 activates p38
- GADD45 activates JNK
- BIRC5 activates Caspase9
- beta_catenin activates TWIST1
- beta_catenin activates TCF
- beta_catenin activates Invasion
- beta_catenin activates EMT
- beta_catenin activates E_cadherin
- EZH2 activates RAF
- EZH2 activates beta_catenin
- EZH2 activates AR
- NKX3_1 inhibits ERG
- NKX3_1 activates AR
- ERG activates WNT
- ERG activates TCF
- ERG activates MYC
- ERG activates Metastasis
- ERG activates EZH2
- ERG activates EMT
- ERG inhibits E_cadherin
- ERG inhibits Differentiation
- FOS activates MYC
- FOS inhibits MEK1_2
- FOS activates CyclinD
- AKT inhibits TSC1_2
- AKT activates TERT
- AKT inhibits p27_b2
- AKT inhibits p27_b1
- AKT inhibits p21
- AKT inhibits NCOR2
- AKT inhibits NCOR1
- AKT activates MYC
- AKT activates mTOR
- AKT activates Migration
- AKT activates MDM2
- AKT activates IKK
- AKT inhibits GSK3
- AKT activates GLUT1
- AKT inhibits FOXO
- AKT activates EZH2
- AKT activates EP300
- AKT inhibits APAF1
- AKT inhibits CytoC
- AKT activates cFLAR
- AKT inhibits Caspase9
- AKT inhibits BAD
- NCOR1 inhibits AR
- EP300 activates BRCA2
- EP300 activates BRCA1
- EP300 activates AR
- ERK inhibits TSC1_2
- ERK inhibits RAS
- ERK activates p90RSK
- ERK inhibits p38
- ERK activates MYC
- ERK activates Migration
- ERK inhibits JNK
- ERK inhibits FRS2
- ERK activates EGFR
- ERK activates FOS
- ERK activates ERG
- NF1 activates TERT
- FGF activates FGFR3
- TGFb activates TGFBR
- Hypoxia inhibits VHL
- Hypoxia inhibits RAGS
- Hypoxia inhibits PHDs
- Hypoxia activates HIF1
- RAGS activates mTOR
- Androgen activates EGFR
- Androgen activates AR
- Nutrients activates RAGS
- Nutrients inhibits AMP_ATP
- AMP_ATP activates AMPK
- Carcinogen activates DNA_Damage
- TNFalpha activates TAK1
- TNFalpha activates SMAD
- TNFalpha activates FADD
- FADD activates Caspase8
- Acidosis activates p53
- TMPRSS2 activates ERG
- MED12 inhibits TGFBR
- MED12 inhibits GLI
- SHH inhibits PTCH1
- SHH activates MYC
- SHH inhibits FADD
- PTCH1 inhibits SMO
- PTCH1 activates Caspase9
- SMO activates GLI
- HSPs activates RAF
- HSPs inhibits p53
- HSPs activates BIRC5
- HSPs activates BCL2
- HSPs activates AR
- HSPs activates AKT
- SPOP inhibits NCOA3
- SPOP inhibits GLI
- SPOP inhibits DNA_Damage
- SPOP inhibits DAXX
- NCOA3 activates NF_kB
- NCOA3 activates AR
- AXIN1 inhibits beta_catenin
- APC inhibits beta_catenin
- MAX activates MYC_MAX
- ETS1 activates RUNX2
- ETS1 activates IKK
- ETS1 activates JUN
- ETS1 activates FOS
- ETS1 inhibits Differentiation
- ETS1 inhibits BCL2
- E2F4 inhibits MYC_MAX
- RBL1 inhibits MYC_MAX
- IDH1 activates LDHA
- IDH1 inhibits Hypermethylation
- FOXA1 inhibits EMT
- FOXA1 activates E2F1
- ETV1 activates Migration
- ETV1 inhibits Differentiation

Genes: YWHAZ, WNT1, VHL, VEGFA, UBE2C, TWIST1, TSC2, TNFRSF1A, TMPRSS2, TGFBR1, TGFB1, TERT, TCF7L1, MAP3K7, SPOP, SNAI1, SMO, SMAD3, SNAI2, SKP2, SHH, RUNX2, ERBB2, NOX1, RHEB, RBL1, RB1, HRAS, RRAGA, RAF1, PTEN, PTCH1, PRKCA, PIK3CA, EGLN2, PDK1, RPS6KA1, RPS6KB1, TP53, MAPK14, CDKN1B, CDKN1A, CDKN2B, CDKN2A, NKX3-1, NFKB1, NF1, NCOR2, NCOR1, NCOA3, MYC, MXI1, MTOR, ZBTB17, MAP2K1, MED12, MDM2, MAX, MAP3K1, LDHA, MAPK8, CHUK, IDH1, HSP90AA1, HIF1A, GSK3A, GSS, SLC2A1, GLI1, GADD45A, FRS2, FGFR3, FGF1, EGFR, EGF, FOXO1, FOXA1, JUN, FOS, FADD, EZH2, ETV1, ETS1, MAPK1, ERG, EP300, EEF2K, EEF2, CDH1, E2F4, E2F1, DVL1, DAXX, APAF1, CYCS, CCNE1, CCND1, CCNB1, CCNA2, COX4I2, CHEK1, CFLAR, CDH2, ANAPC1, CDC20, CASP9, CASP8, BRCA2, BRCA1, BIRC5, CTNNB1, BCL2L1, BCL2, BAX, BAK1, BAD, AXIN1, ATR, ATM, AR, APC, PRKAA1, ADCY1, AKT1

Map: Prostate cancer map
published molecular map.